Reaction: UDP + (Gal)3 (GalNAc)1 (Glc)1 (GlcNAc)1 (LFuc)1 (Cer)1 = UDP-alpha-D-galactose + (Gal)2 (GalNAc)1 (Glc)1 (GlcNAc)1 (LFuc)1 (Cer)1
Not balanced or not checked.
Compounds:
- UDP (MNXM1102128; chebi:58223), C9H11N2O12P2, charge -3, SMILES O=C1C=CN([C@@H]2O[C@H](COP(=O)([O-])OP(=O)([O-])[O-])[C@@H](O)[C@H]2O)C(=O)N1
- (Gal)3 (GalNAc)1 (Glc)1 (GlcNAc)1 (LFuc)1 (Cer)1 (MNXM735640; biggM:galacgalfuc12gal14acglcgalgluside_cho)
- UDP-alpha-D-galactose (MNXM1104754; chebi:66914), C15H22N2O17P2, charge -2, SMILES O=C1C=CN([C@@H]2O[C@H](COP(=O)([O-])OP(=O)([O-])O[C@H]3O[C@H](CO)[C@H](O)[C@H](O)[C@H]3O)[C@@H](O)[C@H]2O)C(=O)N1
- (Gal)2 (GalNAc)1 (Glc)1 (GlcNAc)1 (LFuc)1 (Cer)1 (MNXM163978; biggM:acgalfuc12gal14acglcgalgluside_cho)

The same reaction in each source database:
- BiGG: H+ + UDP C9H11N2O12P2 + (Gal)3 (GalNAc)1 (Glc)1 (GlcNAc)1 (LFuc)1 (Cer)1 = UDPgalactose + (Gal)2 (GalNAc)1 (Glc)1 (GlcNAc)1 (LFuc)1 (Cer)1

Names: UDP-GlcNAc:betaGal beta-1,3-N-acetylglucosaminyltransferase 3, Golgi apparatus

Source identifiers: BiGG B3GNT311g_cho
MetaNetX MNXR96176
